One subsystem of OptFlux repository model iCyn731, a genome-scale metabolic model of an organism that the file does not name: 1 reaction and 1 gene.
The model file names no subsystems; reactions are grouped by the subsystem or pathway that their identifiers have in BiGG, VMH, KEGG or MetaCyc, so a group may be only a fragment of its pathway.

reaction | equation | compartment | EC | gene rule | PMID
D-Glucose-6-phosphate:NADP+ 1-oxoreductase | NADP + D-glucose-6-phosphate ⇌ H+ + NADPH + 6-phospho-D-glucono-1-5-lactone | cytosol | 1.1.1.49 | Cyan7425_3427 | -

Subsystem: pentose phosphate pathway (oxidative branch) I